A mathematical model (Homo sapiens; Influenza A virus (A/New Caledonia/20/1999(H1N1)))

Compartments: default (size 1); Environment (size 1) BTO:0000316; Cell (size 1) BTO:0002042

Species
- w [Cell]: initial 0; fixed
- IFNb_mRNA [Cell]: initial 0; InterPro IPR015588
- IFNb_env [Environment]: initial 0; InterPro IPR015588
- STATP2n [Cell]: initial 0; InterPro IPR001217
- SOCS1m [Cell]: initial 0; InterPro IPR028411
- IRF7m [Cell]: initial 0; UniProt Q92985 IRF7
- IRF7Pn [Cell]: initial 0; UniProt Q92985 IRF7
- IFNa_mRNA [Cell]: initial 0; InterPro IPR015589
- IFNa_env [Environment]: initial 0; InterPro IPR015589
- TNFam [Cell]: initial 0; UniProt P01375 TNF
- TNFenv [Environment]: initial 0; UniProt P01375 TNF
- STATm [Cell]: initial 0; InterPro IPR001217
- STAT [Cell]: initial 0.1; InterPro IPR001217

Reactions
1. J1: w [Cell] => IFNb_mRNA [Cell]
   modifier: IRF7Pn [Cell] (raises the rate)
   rate = (r0 * IC1 + k15 * IRF7Pn) * IC2 - IFNb_mRNA * ln(2) / tao1
2. J2: w [Cell] => IFNb_env [Environment]
   modifier: IFNb_mRNA [Cell] (raises the rate)
   rate = 1e+09 * C * vmax2 / NA * IFNb_mRNA / (K2 + IFNb_mRNA)
3. J3: w [Cell] => STATP2n [Cell]
   modifier: STAT [Cell]
   rate = K5 * TJ * STAT / 2 / (K5 + STAT) - STATP2n * ln(2) / tao3
4. J4: w [Cell] => SOCS1m [Cell]
   modifier: STATP2n [Cell]
   rate = (r3 * IC1 + k8 * STATP2n) * IC2 - SOCS1m * ln(2) / tao4
5. J5: w [Cell] => IRF7m [Cell]
   modifiers: STATP2n [Cell], IRF7Pn [Cell]
   rate = (k11 * STATP2n + k14 * IRF7Pn) * IC2 - IRF7m * ln(2) / tao6
6. J6: w [Cell] => IRF7Pn [Cell]
   modifier: IRF7m [Cell] (raises the rate)
   rate = k12 * IC1 * IRF7m
7. J7: w [Cell] => IFNa_mRNA [Cell]
   modifier: IRF7Pn [Cell] (raises the rate)
   rate = k16 * IRF7Pn * IC2ifa - IFNa_mRNA * ln(2) / tao8
8. J8: w [Cell] => IFNa_env [Environment]
   modifier: IFNa_mRNA [Cell] (raises the rate)
   rate = 1e+09 * C * vmax17 / NA * IFNa_mRNA / (K17 + IFNa_mRNA)
9. J9: w [Cell] => TNFam [Cell]
   modifier: TNFenv [Environment] (raises the rate)
   rate = (r1 * IC1 + rmax20 * TNFenv / (K20 + TNFenv)) * IC2 - TNFam * ln(2) / tao9
10. J10: w [Cell] => TNFenv [Environment]
   modifier: TNFam [Cell] (raises the rate)
   rate = 1e+09 * C * vmax19 / NA * TNFam / (K19 + TNFam)
11. J11: w [Cell] => STATm [Cell]
   modifier: STATP2n [Cell] (raises the rate)
   rate = (r4 * IC1 + k26 * STATP2n) * IC2 - STATm * ln(2) / tao12
12. J12: w [Cell] => STAT [Cell]
   modifier: STATm [Cell] (raises the rate)
   rate = k28 * STATm - STAT * ln(2) / tao13

Rules and equations
- NS = r5 * time^n3 / (bm^n3 + time^n3)
- IC1 = (1 + sp * (NS / delta1)^n1) / (1 + (NS / delta1)^n1)
- IC2 = (1 + sv * (NS / delta2)^n2) / (1 + (NS / delta2)^n2)
- IC2ifa = (1 + 3 * sv * (NS / delta2)^n2) / (1 + (NS / delta2)^n2)
- TJ = TJtot * (IFNb_env + IFNa_env) / (K3 + IFNb_env + IFNa_env) * 1 / (1 + K9 * SOCS1m / delta)

Parameters
r5 = 1; n3 = 8 substance; bm = 4.5 substance; sp = 0.1 substance; delta1 = 0.1 substance; n1 = 5 substance; sv = 0.1 substance; delta2 = 0.4 substance; n2 = 5 substance; TJtot = 0.0001 substance; K3 = 0.0043 substance; K9 = 780 substance
delta = 0.0003 substance; r0 = 0.003 substance; k15 = 3.6e-05 substance; tao1 = 2.5 substance; C = 500000 substance; vmax2 = 72000 substance; NA = 6.023e+23 substance; K2 = 72000 substance; K5 = 0.01 substance; tao3 = 0.56 substance; r3 = 1e-07 substance; k8 = 0.0036 substance
tao4 = 0.46 substance; k11 = 0.00036 substance; k14 = 3.204e-07 substance; tao6 = 1; k12 = 3600 substance; k16 = 3600 substance; tao8 = 2 substance; vmax17 = 72000 substance; K17 = 0.002 substance; r1 = 0.00025 substance; rmax20 = 0.001 substance; K20 = 0.0006 substance
tao9 = 2 substance; vmax19 = 154800 substance; K19 = 0.004 substance; r4 = 1e-06 substance; k26 = 0.360085 substance; tao12 = 1 substance; k28 = 360 substance; tao13 = 15 substance

This is Fribourg2014 - Dynamics of viral antagonism and innate immune response (H1N1 influenza A virus - NC/99) (BioModels BIOMD0000000529).

Organism: Homo sapiens; Influenza A virus (A/New Caledonia/20/1999(H1N1))
Publication: PMID 24594370
Annotated as: GO:0045087, GO:0009814, DOID:8469

Fribourg2014 - Dynamics of viral antagonism and innate immune response (H1N1 influenza A virus - NC/99)
The dynamics of the interplay between the viral antagonism and the innate immune response has been studied using modelling approaches. The responses of human monocyte-derived dendritic cells infected by two influenza A H1N1 strains (the pandemic swine-origin A/California/4/2009 (Cal/09) and the seasonal A/New Caledonia/20/1999 (NC/99)) that have different clinical outcomes have been modelled. From the time course gene expression measurements of a set of selected genes, the dynamic features of viral antagonism and innate immune response are extracted. It is found that the strength and the time scale of action of viral antagonism is significantly different between the two viruses. This model describes the viral infection by seasonal NC/99.
This model is described in the article:
Model of influenza A virus infection: Dynamics of viral antagonism and innate immune response.
Fribourg M, Hartmann B, Schmolke M, Marjanovic N, Albrecht RA, García-Sastre A, Sealfon SC, Jayaprakash C, Hayot F.
J Theor Biol. 2014 Mar 2;351C:47-57.
Abstract:
Viral antagonism of host responses is an essential component of virus pathogenicity. The study of the interplay between immune response and viral antagonism is challenging due to the involvement of many processes acting at multiple time scales. Here we develop an ordinary differential equation model to investigate the early, experimentally measured, responses of human monocyte-derived dendritic cells to infection by two H1N1 influenza A viruses of different clinical outcomes: pandemic A/California/4/2009 and seasonal A/New Caledonia/20/1999. Our results reveal how the strength of virus antagonism, and the time scale over which it acts to thwart the innate immune response, differs significantly between the two viruses, as is made clear by their impact on the temporal behavior of a number of measured genes. The model thus sheds light on the mechanisms that underlie the variability of innate immune responses to different H1N1 viruses.